MNXR193277: beta-ketoacyl-[acyl-carrier-protein] synthase II

Reaction: a (10S)-10-methyldodecanoyl-[acp] (MNXM1133777) + H(+) (MNXM1) + a malonyl-[acp] (MNXM731939) = a (12S)-12-methyl-3-oxotetradecanoyl-[acp] (MNXM1133783) + CO2 (MNXM13) + a soluble [acyl-carrier protein] (MNXM740695)
Mass and charge balanced.
Compounds:
- a (10S)-10-methyldodecanoyl-[acp] (MNXM1133777; metacycM:10-Methyldodecanoyl-ACPs), C27H49N3O9PS*2, charge -1, SMILES [*]N[C@@H](COP(=O)([O-])OCC(C)(C)[C@@H](O)C(=O)NCCC(=O)NCCSC(=O)CCCCCCCC[C@@H](C)CC)C([*])=O
- H(+) (MNXM1; mnx:PROTON), H, charge 1, SMILES [H+]
- a malonyl-[acp] (MNXM731939; metacycM:MALONYL-ACP), C17H26N3O11PS*2, charge -2, SMILES [*]N[C@@H](COP(=O)([O-])OCC(C)(C)[C@@H](O)C(=O)NCCC(=O)NCCSC(=O)CC(=O)[O-])C([*])=O
- a (12S)-12-methyl-3-oxotetradecanoyl-[acp] (MNXM1133783; metacycM:12-Methyl-3-Oxotetradecanoyl-ACPs), C29H51N3O10PS*2, charge -1, SMILES [*]N[C@@H](COP(=O)([O-])OCC(C)(C)[C@@H](O)C(=O)NCCC(=O)NCCSC(=O)CC(=O)CCCCCCCC[C@@H](C)CC)C([*])=O
- CO2 (MNXM13; chebi:16526), CO2, charge 0, SMILES O=C=O
- a soluble [acyl-carrier protein] (MNXM740695; metacycM:ACP), C14H25N3O8PS*2, charge -1, SMILES [*]N[C@@H](COP(=O)([O-])OCC(C)(C)[C@@H](O)C(=O)NCCC(=O)NCCS)C([*])=O
EC numbers: 2.3.1.179 (beta-ketoacyl-[acyl-carrier-protein] synthase II)

The same reaction in each source database:
- MetaCyc RXN-21629: a (10S)-10-methyldodecanoyl-[acp] + a malonyl-[acp] + H+ => a (12S)-12-methyl-3-oxotetradecanoyl-[acp] + CO2 + a soluble [acyl-carrier protein]
